Tetrahydrofolate interconversion in Burkholderia vietnamiensis (strain G4 / LMG 22486) (Burkholderia cepacia (strain R1808))

Class: One-carbon metabolism

Member: Bifunctional protein FolD, gene folD (Bcep1808_2220), UniProt A4JG19, EC 1.5.1.5, 3.5.4.9
  (6R)-5,10-methylene-5,6,7,8-tetrahydrofolate + NADP(+) = (6R)-5,10-methenyltetrahydrofolate + NADPH [RHEA:22812]
  (6R)-5,10-methenyltetrahydrofolate + H2O = (6R)-10-formyltetrahydrofolate + H(+) [RHEA:23700]
  Function: Catalyzes the oxidation of 5,10-methylenetetrahydrofolate to 5,10-methenyltetrahydrofolate and then the hydrolysis of 5,10-methenyltetrahydrofolate to 10-formyltetrahydrofolate.
  Evidence for the pathway: by sequence model
